ZNF226 protein (gene ZNF226, UniProt A7E325, BMDBP01701)

Organism: Bos taurus
Type: enzyme
General function: Involved in nucleic acid binding

Associated metabolites:
trans-Aconitic acid; Zinc